RPL7: pathway-derived functional interactions
Reactome functional interaction network. Organism: Homo sapiens.

RPL7 acts on [catalysis, same complex, shared input] EEF1A1.
RPL7 acts on [catalysis] EIF2S1, EIF2S2, EIF2S3.
RPL7 acts on and is acted on by [catalysis, same complex, shared input] FAU, RPL10, RPL10A, RPL11, RPL12, RPL13, RPL13A, RPL14, RPL15, RPL17, RPL18, RPL18A, RPL19, RPL21, RPL22, RPL23, RPL23A, RPL24, RPL26, RPL27, RPL27A, RPL28, RPL29, RPL3, RPL30, RPL31, RPL32, RPL34, RPL35, RPL35A, RPL36, RPL36A, RPL37, RPL37A, RPL38, RPL39, RPL4, RPL41, RPL5, RPL6, RPL7A, RPL8, RPL9, RPLP0, RPLP1, RPLP2, RPS10, RPS11, RPS12, RPS13, RPS14, RPS15, RPS15A, RPS16, RPS17, RPS18, RPS19, RPS2, RPS20, RPS21, RPS23, RPS24, RPS25, RPS26, RPS27, RPS27A, RPS28, RPS29, RPS3, RPS3A, RPS4X, RPS4Y1, RPS5, RPS6, RPS7, RPS8, RPS9, RPSA, UBA52.
RPL7 is acted on by [activation] DNAJC3, GRSF1.
RPL7 is acted on by [catalysis, same complex, shared input] SECISBP2.
RPL7 is acted on by [catalysis] SEC11A, SEC11C, SPCS1, SPCS2, SPCS3.
RPL7 is functionally linked, without direction, to [same complex, shared input] CASC3, DDOST, EEFSEC, EIF4A3, EIF4G1, EIF5B, ETF1, GSPT1, GSPT2, IMPACT, MAGOH, MAGOHB, NCBP1, NCBP2, PABPC1, PPP2CA, PPP2R1A, PPP2R2A, RBM8A, RNPS1, RPN1, RPN2, SEC61B, SEC61G, SMG1, SMG5, SMG6, SMG7, SMG8, SMG9, SRP14, SRP19, SRP54, SRP68, SRP72, SRP9, SRPRA, SRPRB, SSR1, SSR2, SSR3, SSR4, TRAM1, UPF1, UPF2, UPF3A, UPF3B.
RPL7 is functionally linked, without direction, to [same complex] EIF2AK4, GCN1.
RPL7 is functionally linked, without direction, to [shared input] DCP1A, EEF2, EIF1AX, PNRC2.